Text mining of the figure suggests these Homo sapiens genes: MYC, SLC7A5, CDC20, AHR, IFNG, CD4, MPO

Caption: Molecular Mechanisms of Tryptophan Metabolism in Digestive System Cancers (a) Tryptophan metabolism plays dual roles in digestive system cancers, promoting or suppressing tumor growth. In colorectal cancer, altered metabolism enhances tumor cell proliferation and survival through upregulated transporters like SLC1A5 and SLC7A5, increasing tryptophan uptake and metabolism. Kynurenine, via AHR signaling, supports cancer growth and immune evasion. b In liver cancer, gut microbiota-produced metabolites such as indole-3-acetic acid (IAA) and indole-3-aldehyde (IAld) inhibit tumor initiation and progression. c Pancreatic cancer progression is driven by the JAK-STAT signaling pathway, which increases IDO expression to support tumor growth and immune evasion. Conversely, the myeloperoxidase (MPO) pathway suppresses tumors by inducing oxidative stress and promoting cancer cell apoptosis. d In gastric cancer, kynurenine fosters cancer cell proliferation, migration, and NK cell loss, creating an immunosuppressive environment that facilitates tumor growth
Paper: Molecular mechanisms and therapeutic significance of Tryptophan Metabolism and signaling in cancer. Jing Yan, et al. Mol Cancer. 2024;23(NA). PMC11523861, F5
Pathway figure: Molecular Mechanisms of Tryptophan Metabolism in Digestive System Cancers (a) Tryptophan metabolism plays dual roles in digestive system cancers, promoting or suppressing tumor growth
